Curated model of A. baumannii AB0057 (BioModels MODEL2406250011): Ubiquinone and other terpenoid-quinone biosynthesis
Organism: Acinetobacter baumannii AB0057
21 reactions and 15 genes.

1. oxidoreductase, EC 1.14.13.-
   2-Octaprenyl-3-methyl-6-methoxy-1,4-benzoquinone + NADPH + O2 -> H2O + NADP+ + 2-Octaprenyl-3-methyl-5-hydroxy-6-methoxy-1,4-benzoquinone  (cytoplasm)
   Genes: g.1744.peg.509

2. 3-Dimethylubiquinonol 3-methyltransferase, EC 2.1.1.64
   S-Adenosyl-L-methionine + 2-Octaprenyl-3-methyl-5-hydroxy-6-methoxy-1,4-benzoquinone <-> S-Adenosyl-L-homocysteine + Ubiquinone-8  (cytoplasm)
   Genes: g.1744.peg.3739

3. S-adenosylmethione:2-demthylmenaquinone methyltransferase (menaquinone 8)
   2-Demethylmenaquinone 8 + S-Adenosyl-L-methionine <-> S-Adenosyl-L-homocysteine + H+ + Menaquinone 8  (cytoplasm)
   Genes: unknown gene

4. S-adenosylmethione:2-demthylmenaquinole methyltransferase (menaquinone 8), EC 2.1.1.163
   2-Demethylmenaquinol 8 + S-Adenosyl-L-methionine -> S-Adenosyl-L-homocysteine + H+ + Menaquinol 8  (cytoplasm)
   Genes: 480119.5.peg.426

5. Chorismate pyruvate lyase, EC 4.1.3.40
   chorismate -> 4-hydroxybenzoate + pyruvate  (cytoplasm)
   Genes: 480119.5.peg.2683

6. Hydroxybenzoate octaprenyltransferase, EC 2.5.1.39
   4-hydroxybenzoate + all-trans-Octaprenyl diphosphate -> 3-Octaprenyl-4-hydroxybenzoate + Diphosphate  (cytoplasm)
   Genes: 480119.5.peg.2682

7. Octaprenyl-hydroxybenzoate decarboxylase, EC 4.1.1.-, 4.1.1.98
   3-Octaprenyl-4-hydroxybenzoate + H+ -> 2-Octaprenylphenol + CO2  (cytoplasm)
   Genes: 480119.5.peg.430

8. R04987, EC 1.14.13.-
   2-Octaprenylphenol + H+ + NADPH + O2 -> 2-Octaprenyl-6-hydroxyphenol + H2O + NADP+  (cytoplasm)
   Genes: g.1744.peg.3384

9. 2-octaprenyl-6-hydroxyphenol methylase, EC 2.1.1.222, 2.1.1.64
   2-Octaprenyl-6-hydroxyphenol + S-Adenosyl-L-methionine -> 2-Octaprenyl-6-methoxyphenol + S-Adenosyl-L-homocysteine + H+  (cytoplasm)
   Genes: 480119.5.peg.82

10. 2-octaprenyl-6-methoxyphenol hydroxylase, EC 1.14.13.-
   2-Octaprenyl-6-methoxyphenol + O2 -> 2-Octaprenyl-6-methoxy-1,4-benzoquinone + H2O  (cytoplasm)
   Genes: g.1744.peg.353

11. 2-octaprenyl-6-methoxyphenol hydroxylase
   2-Octaprenyl-6-methoxyphenol + 0.5 O2 -> 2-Octaprenyl-6-methoxy-1,4-benzoquinol  (cytoplasm)
   Genes: 480119.5.peg.1097

12. 2-Octaprenyl-6-methoxy-benzoquinol methylase, EC 2.1.1.201
   2-Octaprenyl-6-methoxy-1,4-benzoquinol + S-Adenosyl-L-methionine -> 2-Octaprenyl-3-methyl-6-methoxy- 1,4-benzoquinol + S-Adenosyl-L-homocysteine + H+  (cytoplasm)
   Genes: 480119.5.peg.426

13. 2-Octaprenyl-3-methyl-6-methoxy-1,4-benzoquinol hydroxylase
   2-Octaprenyl-3-methyl-6-methoxy- 1,4-benzoquinol + 0.5 O2 -> 2-Octaprenyl-3-methyl-5-hydroxy-6-methoxy-1,4-benzoquinol  (cytoplasm)
   Genes: 480119.5.peg.1098

14. 3-Dimethylubiquinonol 3-methyltransferase, EC 2.1.1.64
   2-Octaprenyl-3-methyl-5-hydroxy-6-methoxy-1,4-benzoquinol + S-Adenosyl-L-methionine -> S-Adenosyl-L-homocysteine + H+ + Ubiquinol-8  (cytoplasm)
   Genes: 480119.5.peg.82

15. 2-Octaprenyl-3-methyl-6-methoxy-1,4-benzoquinol hydroxylase (anaerobic), EC 1.14.13.-
   2-Octaprenyl-3-methyl-6-methoxy- 1,4-benzoquinol + 2 ATP + 3 H2O + NAD+ -> 2-Octaprenyl-3-methyl-5-hydroxy-6-methoxy-1,4-benzoquinol + 2 ADP + 3 H+ + NADH + 2 phosphate  (cytoplasm)

16. 2-octaprenyl-6-methoxyphenol hydroxylase (anaerobic), EC 1.14.13.-
   2-Octaprenyl-6-methoxyphenol + 2 ATP + 3 H2O + NAD+ -> 2-Octaprenyl-6-methoxy-1,4-benzoquinol + 2 ADP + 3 H+ + NADH + 2 phosphate  (cytoplasm)

17. 2-Octaprenylphenol hydroxylase
   2-Octaprenylphenol + 0.5 O2 -> 2-Octaprenyl-6-hydroxyphenol  (cytoplasm)
   Genes: 480119.5.peg.424

18. 2-Octaprenylphenol hydroxylase (anaerobic)
   2-Octaprenylphenol + 2 ATP + 3 H2O + NAD+ -> 2-Octaprenyl-6-hydroxyphenol + 2 ADP + 3 H+ + NADH + 2 phosphate  (cytoplasm)

19. 1,4-dihydroxy-6-naphthoate synthase
   H+ + O-Succinylbenzoyl-CoA -> 1,4-Dihydroxy-2-naphthoyl-CoA + H2O  (cytoplasm)
   Genes: g.1744.peg.193 or g.1744.peg.170

20. Isochorismate synthase, EC 5.4.99.6, 5.4.4.2
   chorismate <-> Isochorismate  (cytoplasm)
   Genes: g.1744.peg.1969

21. Naphthoate synthase, EC 4.1.3.36
   O-Succinylbenzoyl-CoA -> CoA + 1,4-Dihydroxy-2-naphthoate  (cytoplasm)
   Genes: g.1744.peg.193 or g.1744.peg.170